Curated chemical-gene interactions, Comparative Toxicogenomics Database (part 5 of 7)
Organism: Homo sapiens

- [NOG protein co-treated with the compound co-treated with dorsomorphin co-treated with 4-(5-benzo(1,3)dioxol-5-yl-4-pyridin-2-yl-1H-imidazol-2-yl)benzamide] results in increased expression of N4BP2L2 mRNA (PMID 27188386)
- [NOG protein co-treated with the compound co-treated with dorsomorphin co-treated with 4-(5-benzo(1,3)dioxol-5-yl-4-pyridin-2-yl-1H-imidazol-2-yl)benzamide] results in increased expression of NABP1 mRNA (PMID 27188386)
- [NOG protein co-treated with the compound co-treated with dorsomorphin co-treated with 4-(5-benzo(1,3)dioxol-5-yl-4-pyridin-2-yl-1H-imidazol-2-yl)benzamide] results in decreased expression of NADK2 mRNA (PMID 27188386)
- [NOG protein co-treated with the compound co-treated with dorsomorphin co-treated with 4-(5-benzo(1,3)dioxol-5-yl-4-pyridin-2-yl-1H-imidazol-2-yl)benzamide] results in decreased expression of NALF1 mRNA (PMID 27188386)
- [NOG protein co-treated with the compound co-treated with dorsomorphin co-treated with 4-(5-benzo(1,3)dioxol-5-yl-4-pyridin-2-yl-1H-imidazol-2-yl)benzamide] results in decreased expression of NAP1L5 mRNA (PMID 27188386)
- [NOG protein co-treated with the compound co-treated with dorsomorphin co-treated with 4-(5-benzo(1,3)dioxol-5-yl-4-pyridin-2-yl-1H-imidazol-2-yl)benzamide] results in increased expression of NAT1 mRNA (PMID 27188386)
- [NOG protein co-treated with the compound co-treated with dorsomorphin co-treated with 4-(5-benzo(1,3)dioxol-5-yl-4-pyridin-2-yl-1H-imidazol-2-yl)benzamide] results in decreased expression of NATD1 mRNA (PMID 27188386)
- [NOG protein co-treated with the compound co-treated with dorsomorphin co-treated with 4-(5-benzo(1,3)dioxol-5-yl-4-pyridin-2-yl-1H-imidazol-2-yl)benzamide] results in decreased expression of NCALD mRNA (PMID 27188386)
- [NOG protein co-treated with the compound co-treated with dorsomorphin co-treated with 4-(5-benzo(1,3)dioxol-5-yl-4-pyridin-2-yl-1H-imidazol-2-yl)benzamide] results in decreased expression of NCAM1 mRNA (PMID 27188386)
- [NOG protein co-treated with the compound co-treated with dorsomorphin co-treated with 4-(5-benzo(1,3)dioxol-5-yl-4-pyridin-2-yl-1H-imidazol-2-yl)benzamide] results in decreased expression of NCAN mRNA (PMID 27188386)
- [NOG protein co-treated with the compound co-treated with dorsomorphin co-treated with 4-(5-benzo(1,3)dioxol-5-yl-4-pyridin-2-yl-1H-imidazol-2-yl)benzamide] results in decreased expression of NCOA7 mRNA (PMID 27188386)
- [NOG protein co-treated with the compound co-treated with dorsomorphin co-treated with 4-(5-benzo(1,3)dioxol-5-yl-4-pyridin-2-yl-1H-imidazol-2-yl)benzamide] results in decreased expression of NDP mRNA (PMID 27188386)
- [NOG protein co-treated with the compound co-treated with dorsomorphin co-treated with 4-(5-benzo(1,3)dioxol-5-yl-4-pyridin-2-yl-1H-imidazol-2-yl)benzamide] results in decreased expression of NDUFB1 mRNA (PMID 27188386)
- [NOG protein co-treated with the compound co-treated with dorsomorphin co-treated with 4-(5-benzo(1,3)dioxol-5-yl-4-pyridin-2-yl-1H-imidazol-2-yl)benzamide] results in increased expression of NEAT1 mRNA (PMID 27188386)
- [NOG protein co-treated with the compound co-treated with dorsomorphin co-treated with 4-(5-benzo(1,3)dioxol-5-yl-4-pyridin-2-yl-1H-imidazol-2-yl)benzamide] results in increased expression of NEBL mRNA (PMID 27188386)
- [NOG protein co-treated with the compound co-treated with dorsomorphin co-treated with 4-(5-benzo(1,3)dioxol-5-yl-4-pyridin-2-yl-1H-imidazol-2-yl)benzamide] results in increased expression of NECTIN4 mRNA (PMID 27188386)
- [NOG protein co-treated with the compound co-treated with dorsomorphin co-treated with 4-(5-benzo(1,3)dioxol-5-yl-4-pyridin-2-yl-1H-imidazol-2-yl)benzamide] results in increased expression of NEFM mRNA (PMID 27188386)
- [NOG protein co-treated with the compound co-treated with dorsomorphin co-treated with 4-(5-benzo(1,3)dioxol-5-yl-4-pyridin-2-yl-1H-imidazol-2-yl)benzamide] results in decreased expression of NELL2 mRNA (PMID 27188386)
- [NOG protein co-treated with the compound co-treated with dorsomorphin co-treated with 4-(5-benzo(1,3)dioxol-5-yl-4-pyridin-2-yl-1H-imidazol-2-yl)benzamide] results in decreased expression of NEXMIF mRNA (PMID 27188386)
- [NOG protein co-treated with the compound co-treated with dorsomorphin co-treated with 4-(5-benzo(1,3)dioxol-5-yl-4-pyridin-2-yl-1H-imidazol-2-yl)benzamide] results in decreased expression of NF1 mRNA (PMID 27188386)
- [NOG protein co-treated with the compound co-treated with dorsomorphin co-treated with 4-(5-benzo(1,3)dioxol-5-yl-4-pyridin-2-yl-1H-imidazol-2-yl)benzamide] results in decreased expression of NFASC mRNA (PMID 27188386)
- [NOG protein co-treated with the compound co-treated with dorsomorphin co-treated with 4-(5-benzo(1,3)dioxol-5-yl-4-pyridin-2-yl-1H-imidazol-2-yl)benzamide] results in increased expression of NFE2L2 mRNA (PMID 27188386)
- [NOG protein co-treated with the compound co-treated with dorsomorphin co-treated with 4-(5-benzo(1,3)dioxol-5-yl-4-pyridin-2-yl-1H-imidazol-2-yl)benzamide] results in increased expression of NFKBIZ mRNA (PMID 27188386)
- [NOG protein co-treated with the compound co-treated with dorsomorphin co-treated with 4-(5-benzo(1,3)dioxol-5-yl-4-pyridin-2-yl-1H-imidazol-2-yl)benzamide] results in increased expression of NHLH2 mRNA (PMID 27188386)
- [NOG protein co-treated with the compound co-treated with dorsomorphin co-treated with 4-(5-benzo(1,3)dioxol-5-yl-4-pyridin-2-yl-1H-imidazol-2-yl)benzamide] results in decreased expression of NHS mRNA (PMID 27188386)
- [NOG protein co-treated with the compound co-treated with dorsomorphin co-treated with 4-(5-benzo(1,3)dioxol-5-yl-4-pyridin-2-yl-1H-imidazol-2-yl)benzamide] results in decreased expression of NKAIN3 mRNA (PMID 27188386)
- [NOG protein co-treated with the compound co-treated with dorsomorphin co-treated with 4-(5-benzo(1,3)dioxol-5-yl-4-pyridin-2-yl-1H-imidazol-2-yl)benzamide] results in increased expression of NLRP7 mRNA (PMID 27188386)
- [NOG protein co-treated with the compound co-treated with dorsomorphin co-treated with 4-(5-benzo(1,3)dioxol-5-yl-4-pyridin-2-yl-1H-imidazol-2-yl)benzamide] results in increased expression of NMRK1 mRNA (PMID 27188386)
- [NOG protein co-treated with the compound co-treated with dorsomorphin co-treated with 4-(5-benzo(1,3)dioxol-5-yl-4-pyridin-2-yl-1H-imidazol-2-yl)benzamide] affects the expression of ZBTB47 mRNA (PMID 27188386)
- [NOG protein co-treated with the compound co-treated with dorsomorphin co-treated with 4-(5-benzo(1,3)dioxol-5-yl-4-pyridin-2-yl-1H-imidazol-2-yl)benzamide] results in decreased expression of NOL4 mRNA (PMID 27188386)
- [NOG protein co-treated with the compound co-treated with dorsomorphin co-treated with 4-(5-benzo(1,3)dioxol-5-yl-4-pyridin-2-yl-1H-imidazol-2-yl)benzamide] results in decreased expression of NOS2 mRNA (PMID 27188386)
- [NOG protein co-treated with the compound co-treated with dorsomorphin co-treated with 4-(5-benzo(1,3)dioxol-5-yl-4-pyridin-2-yl-1H-imidazol-2-yl)benzamide] results in decreased expression of NPHP4 mRNA (PMID 27188386)
- [NOG protein co-treated with the compound co-treated with dorsomorphin co-treated with 4-(5-benzo(1,3)dioxol-5-yl-4-pyridin-2-yl-1H-imidazol-2-yl)benzamide] results in decreased expression of NPTX1 mRNA (PMID 27188386)
- [NOG protein co-treated with the compound co-treated with dorsomorphin co-treated with 4-(5-benzo(1,3)dioxol-5-yl-4-pyridin-2-yl-1H-imidazol-2-yl)benzamide] results in decreased expression of NPY2R mRNA (PMID 27188386)
- [NOG protein co-treated with the compound co-treated with dorsomorphin co-treated with 4-(5-benzo(1,3)dioxol-5-yl-4-pyridin-2-yl-1H-imidazol-2-yl)benzamide] results in decreased expression of NR2F1-AS1 mRNA (PMID 27188386)
- [NOG protein co-treated with the compound co-treated with dorsomorphin co-treated with 4-(5-benzo(1,3)dioxol-5-yl-4-pyridin-2-yl-1H-imidazol-2-yl)benzamide] results in decreased expression of NR2F1 mRNA (PMID 27188386)
- [NOG protein co-treated with the compound co-treated with dorsomorphin co-treated with 4-(5-benzo(1,3)dioxol-5-yl-4-pyridin-2-yl-1H-imidazol-2-yl)benzamide] results in decreased expression of NR2F2 mRNA (PMID 27188386)
- [NOG protein co-treated with the compound co-treated with dorsomorphin co-treated with 4-(5-benzo(1,3)dioxol-5-yl-4-pyridin-2-yl-1H-imidazol-2-yl)benzamide] results in decreased expression of NRIP3 mRNA (PMID 27188386)
- [NOG protein co-treated with the compound co-treated with dorsomorphin co-treated with 4-(5-benzo(1,3)dioxol-5-yl-4-pyridin-2-yl-1H-imidazol-2-yl)benzamide] results in decreased expression of NRXN3 mRNA (PMID 27188386)
- [NOG protein co-treated with the compound co-treated with dorsomorphin co-treated with 4-(5-benzo(1,3)dioxol-5-yl-4-pyridin-2-yl-1H-imidazol-2-yl)benzamide] results in decreased expression of NSL1 mRNA (PMID 27188386)
- [NOG protein co-treated with the compound co-treated with dorsomorphin co-treated with 4-(5-benzo(1,3)dioxol-5-yl-4-pyridin-2-yl-1H-imidazol-2-yl)benzamide] results in decreased expression of NTN4 mRNA (PMID 27188386)
- [NOG protein co-treated with the compound co-treated with dorsomorphin co-treated with 4-(5-benzo(1,3)dioxol-5-yl-4-pyridin-2-yl-1H-imidazol-2-yl)benzamide] results in decreased expression of NUP160 mRNA (PMID 27188386)
- [NOG protein co-treated with the compound co-treated with dorsomorphin co-treated with 4-(5-benzo(1,3)dioxol-5-yl-4-pyridin-2-yl-1H-imidazol-2-yl)benzamide] results in decreased expression of NUP62CL mRNA (PMID 27188386)
- [NOG protein co-treated with the compound co-treated with dorsomorphin co-treated with 4-(5-benzo(1,3)dioxol-5-yl-4-pyridin-2-yl-1H-imidazol-2-yl)benzamide] results in decreased expression of OBSL1 mRNA (PMID 27188386)
- [NOG protein co-treated with the compound co-treated with dorsomorphin co-treated with 4-(5-benzo(1,3)dioxol-5-yl-4-pyridin-2-yl-1H-imidazol-2-yl)benzamide] results in decreased expression of OPLAH mRNA (PMID 27188386)
- [NOG protein co-treated with the compound co-treated with dorsomorphin co-treated with 4-(5-benzo(1,3)dioxol-5-yl-4-pyridin-2-yl-1H-imidazol-2-yl)benzamide] results in decreased expression of OSCP1 mRNA (PMID 27188386)
- [NOG protein co-treated with the compound co-treated with dorsomorphin co-treated with 4-(5-benzo(1,3)dioxol-5-yl-4-pyridin-2-yl-1H-imidazol-2-yl)benzamide] results in decreased expression of PAPLN mRNA (PMID 27188386)
- [NOG protein co-treated with the compound co-treated with dorsomorphin co-treated with 4-(5-benzo(1,3)dioxol-5-yl-4-pyridin-2-yl-1H-imidazol-2-yl)benzamide] results in decreased expression of PARP16 mRNA (PMID 27188386)
- [NOG protein co-treated with the compound co-treated with dorsomorphin co-treated with 4-(5-benzo(1,3)dioxol-5-yl-4-pyridin-2-yl-1H-imidazol-2-yl)benzamide] results in decreased expression of PAXIP1-DT mRNA (PMID 27188386)
- [NOG protein co-treated with the compound co-treated with dorsomorphin co-treated with 4-(5-benzo(1,3)dioxol-5-yl-4-pyridin-2-yl-1H-imidazol-2-yl)benzamide] results in decreased expression of PBX2 mRNA (PMID 27188386)
- [NOG protein co-treated with the compound co-treated with dorsomorphin co-treated with 4-(5-benzo(1,3)dioxol-5-yl-4-pyridin-2-yl-1H-imidazol-2-yl)benzamide] results in decreased expression of PCBP4 mRNA (PMID 27188386)
- [NOG protein co-treated with the compound co-treated with dorsomorphin co-treated with 4-(5-benzo(1,3)dioxol-5-yl-4-pyridin-2-yl-1H-imidazol-2-yl)benzamide] results in decreased expression of PCDH18 mRNA (PMID 27188386)
- [NOG protein co-treated with the compound co-treated with dorsomorphin co-treated with 4-(5-benzo(1,3)dioxol-5-yl-4-pyridin-2-yl-1H-imidazol-2-yl)benzamide] results in decreased expression of PCDH8 mRNA (PMID 27188386)
- [NOG protein co-treated with the compound co-treated with dorsomorphin co-treated with 4-(5-benzo(1,3)dioxol-5-yl-4-pyridin-2-yl-1H-imidazol-2-yl)benzamide] results in decreased expression of PCSK1 mRNA (PMID 27188386)
- [NOG protein co-treated with the compound co-treated with dorsomorphin co-treated with 4-(5-benzo(1,3)dioxol-5-yl-4-pyridin-2-yl-1H-imidazol-2-yl)benzamide] results in decreased expression of PCSK9 mRNA (PMID 27188386)
- [NOG protein co-treated with the compound co-treated with dorsomorphin co-treated with 4-(5-benzo(1,3)dioxol-5-yl-4-pyridin-2-yl-1H-imidazol-2-yl)benzamide] results in decreased expression of PDCD4-AS1 mRNA (PMID 27188386)
- [NOG protein co-treated with the compound co-treated with dorsomorphin co-treated with 4-(5-benzo(1,3)dioxol-5-yl-4-pyridin-2-yl-1H-imidazol-2-yl)benzamide] results in decreased expression of PDE10A mRNA (PMID 27188386)
- [NOG protein co-treated with the compound co-treated with dorsomorphin co-treated with 4-(5-benzo(1,3)dioxol-5-yl-4-pyridin-2-yl-1H-imidazol-2-yl)benzamide] results in decreased expression of PDK1 mRNA (PMID 27188386)
- [NOG protein co-treated with the compound co-treated with dorsomorphin co-treated with 4-(5-benzo(1,3)dioxol-5-yl-4-pyridin-2-yl-1H-imidazol-2-yl)benzamide] results in decreased expression of PDZD2 mRNA (PMID 27188386)
- [NOG protein co-treated with the compound co-treated with dorsomorphin co-treated with 4-(5-benzo(1,3)dioxol-5-yl-4-pyridin-2-yl-1H-imidazol-2-yl)benzamide] results in decreased expression of PFKFB2 mRNA (PMID 27188386)
- [NOG protein co-treated with the compound co-treated with dorsomorphin co-treated with 4-(5-benzo(1,3)dioxol-5-yl-4-pyridin-2-yl-1H-imidazol-2-yl)benzamide] results in decreased expression of PHF20L1 mRNA (PMID 27188386)
- [NOG protein co-treated with the compound co-treated with dorsomorphin co-treated with 4-(5-benzo(1,3)dioxol-5-yl-4-pyridin-2-yl-1H-imidazol-2-yl)benzamide] results in decreased expression of PKNOX2 mRNA (PMID 27188386)
- [NOG protein co-treated with the compound co-treated with dorsomorphin co-treated with 4-(5-benzo(1,3)dioxol-5-yl-4-pyridin-2-yl-1H-imidazol-2-yl)benzamide] results in decreased expression of PLD5 mRNA (PMID 27188386)
- [NOG protein co-treated with the compound co-treated with dorsomorphin co-treated with 4-(5-benzo(1,3)dioxol-5-yl-4-pyridin-2-yl-1H-imidazol-2-yl)benzamide] results in decreased expression of PLEKHA3 mRNA (PMID 27188386)
- [NOG protein co-treated with the compound co-treated with dorsomorphin co-treated with 4-(5-benzo(1,3)dioxol-5-yl-4-pyridin-2-yl-1H-imidazol-2-yl)benzamide] results in decreased expression of PLEKHH1 mRNA (PMID 27188386)
- [NOG protein co-treated with the compound co-treated with dorsomorphin co-treated with 4-(5-benzo(1,3)dioxol-5-yl-4-pyridin-2-yl-1H-imidazol-2-yl)benzamide] results in decreased expression of PLXNC1 mRNA (PMID 27188386)
- [NOG protein co-treated with the compound co-treated with dorsomorphin co-treated with 4-(5-benzo(1,3)dioxol-5-yl-4-pyridin-2-yl-1H-imidazol-2-yl)benzamide] results in decreased expression of POU3F1 mRNA (PMID 27188386)
- [NOG protein co-treated with the compound co-treated with dorsomorphin co-treated with 4-(5-benzo(1,3)dioxol-5-yl-4-pyridin-2-yl-1H-imidazol-2-yl)benzamide] results in decreased expression of POU3F2 mRNA (PMID 27188386)
- [NOG protein co-treated with the compound co-treated with dorsomorphin co-treated with 4-(5-benzo(1,3)dioxol-5-yl-4-pyridin-2-yl-1H-imidazol-2-yl)benzamide] results in decreased expression of POU4F1 mRNA (PMID 27188386)
- [NOG protein co-treated with the compound co-treated with dorsomorphin co-treated with 4-(5-benzo(1,3)dioxol-5-yl-4-pyridin-2-yl-1H-imidazol-2-yl)benzamide] results in decreased expression of PPIL2 mRNA (PMID 27188386)
- [NOG protein co-treated with the compound co-treated with dorsomorphin co-treated with 4-(5-benzo(1,3)dioxol-5-yl-4-pyridin-2-yl-1H-imidazol-2-yl)benzamide] results in decreased expression of PPP1R16A mRNA (PMID 27188386)
- [NOG protein co-treated with the compound co-treated with dorsomorphin co-treated with 4-(5-benzo(1,3)dioxol-5-yl-4-pyridin-2-yl-1H-imidazol-2-yl)benzamide] results in decreased expression of PPP1R1C mRNA (PMID 27188386)
- [NOG protein co-treated with the compound co-treated with dorsomorphin co-treated with 4-(5-benzo(1,3)dioxol-5-yl-4-pyridin-2-yl-1H-imidazol-2-yl)benzamide] results in decreased expression of PPP2R2B mRNA (PMID 27188386)
- [NOG protein co-treated with the compound co-treated with dorsomorphin co-treated with 4-(5-benzo(1,3)dioxol-5-yl-4-pyridin-2-yl-1H-imidazol-2-yl)benzamide] results in decreased expression of PRIMA1 mRNA (PMID 27188386)
- [NOG protein co-treated with the compound co-treated with dorsomorphin co-treated with 4-(5-benzo(1,3)dioxol-5-yl-4-pyridin-2-yl-1H-imidazol-2-yl)benzamide] results in decreased expression of PRKCB mRNA (PMID 27188386)
- [NOG protein co-treated with the compound co-treated with dorsomorphin co-treated with 4-(5-benzo(1,3)dioxol-5-yl-4-pyridin-2-yl-1H-imidazol-2-yl)benzamide] results in decreased expression of PRSS23 mRNA (PMID 27188386)
- [NOG protein co-treated with the compound co-treated with dorsomorphin co-treated with 4-(5-benzo(1,3)dioxol-5-yl-4-pyridin-2-yl-1H-imidazol-2-yl)benzamide] results in decreased expression of PSMB8 mRNA (PMID 27188386)
- [NOG protein co-treated with the compound co-treated with dorsomorphin co-treated with 4-(5-benzo(1,3)dioxol-5-yl-4-pyridin-2-yl-1H-imidazol-2-yl)benzamide] results in decreased expression of PTGS1 mRNA (PMID 27188386)
- [NOG protein co-treated with the compound co-treated with dorsomorphin co-treated with 4-(5-benzo(1,3)dioxol-5-yl-4-pyridin-2-yl-1H-imidazol-2-yl)benzamide] results in decreased expression of PTN mRNA (PMID 27188386)
- [NOG protein co-treated with the compound co-treated with dorsomorphin co-treated with 4-(5-benzo(1,3)dioxol-5-yl-4-pyridin-2-yl-1H-imidazol-2-yl)benzamide] results in decreased expression of PTRH1 mRNA (PMID 27188386)
- [NOG protein co-treated with the compound co-treated with dorsomorphin co-treated with 4-(5-benzo(1,3)dioxol-5-yl-4-pyridin-2-yl-1H-imidazol-2-yl)benzamide] results in decreased expression of PTX3 mRNA (PMID 27188386)
- [NOG protein co-treated with the compound co-treated with dorsomorphin co-treated with 4-(5-benzo(1,3)dioxol-5-yl-4-pyridin-2-yl-1H-imidazol-2-yl)benzamide] results in decreased expression of PXK mRNA (PMID 27188386)
- [NOG protein co-treated with the compound co-treated with dorsomorphin co-treated with 4-(5-benzo(1,3)dioxol-5-yl-4-pyridin-2-yl-1H-imidazol-2-yl)benzamide] results in decreased expression of PYGO1 mRNA (PMID 27188386)
- [NOG protein co-treated with the compound co-treated with dorsomorphin co-treated with 4-(5-benzo(1,3)dioxol-5-yl-4-pyridin-2-yl-1H-imidazol-2-yl)benzamide] results in decreased expression of PYM1 mRNA (PMID 27188386)
- [NOG protein co-treated with the compound co-treated with dorsomorphin co-treated with 4-(5-benzo(1,3)dioxol-5-yl-4-pyridin-2-yl-1H-imidazol-2-yl)benzamide] results in decreased expression of RAB33A mRNA (PMID 27188386)
- [NOG protein co-treated with the compound co-treated with dorsomorphin co-treated with 4-(5-benzo(1,3)dioxol-5-yl-4-pyridin-2-yl-1H-imidazol-2-yl)benzamide] results in decreased expression of RAB3C mRNA (PMID 27188386)
- [NOG protein co-treated with the compound co-treated with dorsomorphin co-treated with 4-(5-benzo(1,3)dioxol-5-yl-4-pyridin-2-yl-1H-imidazol-2-yl)benzamide] results in decreased expression of RAB40B mRNA (PMID 27188386)
- [NOG protein co-treated with the compound co-treated with dorsomorphin co-treated with 4-(5-benzo(1,3)dioxol-5-yl-4-pyridin-2-yl-1H-imidazol-2-yl)benzamide] results in decreased expression of RABGAP1L mRNA (PMID 27188386)
- [NOG protein co-treated with the compound co-treated with dorsomorphin co-treated with 4-(5-benzo(1,3)dioxol-5-yl-4-pyridin-2-yl-1H-imidazol-2-yl)benzamide] results in decreased expression of RAI2 mRNA (PMID 27188386)
- [NOG protein co-treated with the compound co-treated with dorsomorphin co-treated with 4-(5-benzo(1,3)dioxol-5-yl-4-pyridin-2-yl-1H-imidazol-2-yl)benzamide] results in decreased expression of RBFOX3 mRNA (PMID 27188386)
- [NOG protein co-treated with the compound co-treated with dorsomorphin co-treated with 4-(5-benzo(1,3)dioxol-5-yl-4-pyridin-2-yl-1H-imidazol-2-yl)benzamide] results in decreased expression of REPS2 mRNA (PMID 27188386)
- [NOG protein co-treated with the compound co-treated with dorsomorphin co-treated with 4-(5-benzo(1,3)dioxol-5-yl-4-pyridin-2-yl-1H-imidazol-2-yl)benzamide] results in decreased expression of RET mRNA (PMID 27188386)
- [NOG protein co-treated with the compound co-treated with dorsomorphin co-treated with 4-(5-benzo(1,3)dioxol-5-yl-4-pyridin-2-yl-1H-imidazol-2-yl)benzamide] results in decreased expression of RFLNB mRNA (PMID 27188386)
- [NOG protein co-treated with the compound co-treated with dorsomorphin co-treated with 4-(5-benzo(1,3)dioxol-5-yl-4-pyridin-2-yl-1H-imidazol-2-yl)benzamide] results in decreased expression of RFX2 mRNA (PMID 27188386)
- [NOG protein co-treated with the compound co-treated with dorsomorphin co-treated with 4-(5-benzo(1,3)dioxol-5-yl-4-pyridin-2-yl-1H-imidazol-2-yl)benzamide] results in decreased expression of RFX4 mRNA (PMID 27188386)
- [NOG protein co-treated with the compound co-treated with dorsomorphin co-treated with 4-(5-benzo(1,3)dioxol-5-yl-4-pyridin-2-yl-1H-imidazol-2-yl)benzamide] results in decreased expression of RGMA mRNA (PMID 27188386)
- [NOG protein co-treated with the compound co-treated with dorsomorphin co-treated with 4-(5-benzo(1,3)dioxol-5-yl-4-pyridin-2-yl-1H-imidazol-2-yl)benzamide] results in decreased expression of RGMB mRNA (PMID 27188386)
- [NOG protein co-treated with the compound co-treated with dorsomorphin co-treated with 4-(5-benzo(1,3)dioxol-5-yl-4-pyridin-2-yl-1H-imidazol-2-yl)benzamide] results in decreased expression of RIGI mRNA (PMID 27188386)
- [NOG protein co-treated with the compound co-treated with dorsomorphin co-treated with 4-(5-benzo(1,3)dioxol-5-yl-4-pyridin-2-yl-1H-imidazol-2-yl)benzamide] results in decreased expression of RIPPLY3 mRNA (PMID 27188386)
- [NOG protein co-treated with the compound co-treated with dorsomorphin co-treated with 4-(5-benzo(1,3)dioxol-5-yl-4-pyridin-2-yl-1H-imidazol-2-yl)benzamide] results in decreased expression of RMST mRNA (PMID 27188386)
- [NOG protein co-treated with the compound co-treated with dorsomorphin co-treated with 4-(5-benzo(1,3)dioxol-5-yl-4-pyridin-2-yl-1H-imidazol-2-yl)benzamide] results in decreased expression of RND2 mRNA (PMID 27188386)
- [NOG protein co-treated with the compound co-treated with dorsomorphin co-treated with 4-(5-benzo(1,3)dioxol-5-yl-4-pyridin-2-yl-1H-imidazol-2-yl)benzamide] results in decreased expression of RNF125 mRNA (PMID 27188386)
- [NOG protein co-treated with the compound co-treated with dorsomorphin co-treated with 4-(5-benzo(1,3)dioxol-5-yl-4-pyridin-2-yl-1H-imidazol-2-yl)benzamide] results in decreased expression of RNF32-DT mRNA (PMID 27188386)
- [NOG protein co-treated with the compound co-treated with dorsomorphin co-treated with 4-(5-benzo(1,3)dioxol-5-yl-4-pyridin-2-yl-1H-imidazol-2-yl)benzamide] results in decreased expression of ROBO2 mRNA (PMID 27188386)
- [NOG protein co-treated with the compound co-treated with dorsomorphin co-treated with 4-(5-benzo(1,3)dioxol-5-yl-4-pyridin-2-yl-1H-imidazol-2-yl)benzamide] results in decreased expression of RORB mRNA (PMID 27188386)
- [NOG protein co-treated with the compound co-treated with dorsomorphin co-treated with 4-(5-benzo(1,3)dioxol-5-yl-4-pyridin-2-yl-1H-imidazol-2-yl)benzamide] results in decreased expression of RSBN1 mRNA (PMID 27188386)
- [NOG protein co-treated with the compound co-treated with dorsomorphin co-treated with 4-(5-benzo(1,3)dioxol-5-yl-4-pyridin-2-yl-1H-imidazol-2-yl)benzamide] results in decreased expression of RSPO2 mRNA (PMID 27188386)
- [NOG protein co-treated with the compound co-treated with dorsomorphin co-treated with 4-(5-benzo(1,3)dioxol-5-yl-4-pyridin-2-yl-1H-imidazol-2-yl)benzamide] results in decreased expression of RSPO3 mRNA (PMID 27188386)
- [NOG protein co-treated with the compound co-treated with dorsomorphin co-treated with 4-(5-benzo(1,3)dioxol-5-yl-4-pyridin-2-yl-1H-imidazol-2-yl)benzamide] results in decreased expression of RUNDC3B mRNA (PMID 27188386)
- [NOG protein co-treated with the compound co-treated with dorsomorphin co-treated with 4-(5-benzo(1,3)dioxol-5-yl-4-pyridin-2-yl-1H-imidazol-2-yl)benzamide] results in decreased expression of SALL3 mRNA (PMID 27188386)
- [NOG protein co-treated with the compound co-treated with dorsomorphin co-treated with 4-(5-benzo(1,3)dioxol-5-yl-4-pyridin-2-yl-1H-imidazol-2-yl)benzamide] results in decreased expression of SAMD13 mRNA (PMID 27188386)
- [NOG protein co-treated with the compound co-treated with dorsomorphin co-treated with 4-(5-benzo(1,3)dioxol-5-yl-4-pyridin-2-yl-1H-imidazol-2-yl)benzamide] results in decreased expression of SAMHD1 mRNA (PMID 27188386)
- [NOG protein co-treated with the compound co-treated with dorsomorphin co-treated with 4-(5-benzo(1,3)dioxol-5-yl-4-pyridin-2-yl-1H-imidazol-2-yl)benzamide] results in decreased expression of SATB2 mRNA (PMID 27188386)
- [NOG protein co-treated with the compound co-treated with dorsomorphin co-treated with 4-(5-benzo(1,3)dioxol-5-yl-4-pyridin-2-yl-1H-imidazol-2-yl)benzamide] results in decreased expression of SCN7A mRNA (PMID 27188386)
- [NOG protein co-treated with the compound co-treated with dorsomorphin co-treated with 4-(5-benzo(1,3)dioxol-5-yl-4-pyridin-2-yl-1H-imidazol-2-yl)benzamide] results in decreased expression of SCUBE2 mRNA (PMID 27188386)
- [NOG protein co-treated with the compound co-treated with dorsomorphin co-treated with 4-(5-benzo(1,3)dioxol-5-yl-4-pyridin-2-yl-1H-imidazol-2-yl)benzamide] results in decreased expression of SEC24B-AS1 mRNA (PMID 27188386)
- [NOG protein co-treated with the compound co-treated with dorsomorphin co-treated with 4-(5-benzo(1,3)dioxol-5-yl-4-pyridin-2-yl-1H-imidazol-2-yl)benzamide] results in decreased expression of SELENOW mRNA (PMID 27188386)
- [NOG protein co-treated with the compound co-treated with dorsomorphin co-treated with 4-(5-benzo(1,3)dioxol-5-yl-4-pyridin-2-yl-1H-imidazol-2-yl)benzamide] results in decreased expression of SEPTIN6 mRNA (PMID 27188386)
- [NOG protein co-treated with the compound co-treated with dorsomorphin co-treated with 4-(5-benzo(1,3)dioxol-5-yl-4-pyridin-2-yl-1H-imidazol-2-yl)benzamide] results in decreased expression of SERPINB1 mRNA (PMID 27188386)

Compound: p-Chloromercuribenzoic Acid (MeSH D020245)
